MNXR199502: sarcosine dehydrogenase

Reaction: a tetrahydrofolate + sarcosine + an oxidized electron-transfer flavoprotein = a 5,10-methylenetetrahydrofolate + a reduced electron-transfer flavoprotein + glycine
Not balanced or not checked.
Compounds:
- a tetrahydrofolate (MNXM13027; metacycM:THF-GLU-N), C19H21N7O5*, charge -1, SMILES [*]C(=O)CC[C@H](NC(=O)C1=CC=C(NC[C@H]2CNC3=C(N2)C(=O)NC(N)=N3)C=C1)C(=O)[O-]
- sarcosine (MNXM300; chebi:57433), C3H7NO2, charge 0, SMILES C[NH2+]CC(=O)[O-]
- an oxidized electron-transfer flavoprotein (MNXM53428; metacycM:ETF-Oxidized), C13H10N4O2*, charge -1, SMILES [*]CN1C2=CC(C)=C(C)C=C2N=C2C(=O)[N-]C(=O)N=C21
- a 5,10-methylenetetrahydrofolate (MNXM162297; metacycM:METHYLENE-THF-GLU-N), C20H21N7O5*, charge -1, SMILES [*]C(=O)CC[C@H](NC(=O)C1=CC=C(N2C[C@H]3CNC4=C(C(=O)NC(N)=N4)N3C2)C=C1)C(=O)[O-]
- a reduced electron-transfer flavoprotein (MNXM2229; metacycM:ETF-Reduced), C13H13N4O2*, charge 0, SMILES [*]CN1C2=C(C=C(C)C(C)=C2)NC2=C1NC(=O)NC2=O
- glycine (MNXM29; chebi:57305), C2H5NO2, charge 0, SMILES [NH3+]CC(=O)[O-]
EC numbers: 1.5.8.3 (sarcosine dehydrogenase)

The same reaction in each source database:
- MetaCyc RXN-22741: sarcosine + a tetrahydrofolate + an oxidized electron-transfer flavoprotein + H+ => glycine + a 5,10-methylenetetrahydrofolate + a reduced electron-transfer flavoprotein
